Fundc1 (FUN14 domain containing 1)
Mus musculus, PhosphoSitePlus regulatory sites

Protein type: Membrane protein, multi-pass; Mitochondrial
UniProt: Q9DB70

Modified sites with a known effect (3):
- S13 phosphorylation: PPPQDYEsDDESYEV | process: autophagy, inhibited | note: inhibits mitophagy | PMID 37720103
- S17 phosphorylation: DYESDDEsYEVLDLT | process: autophagy, induced | note: Induced mitophagy | PMID 31901590
- Y18 phosphorylation: YESDDESyEVLDLTE | process: autophagy, induced; autophagy, inhibited | note: induces mitophagy; inhibits mitophagy | PMID 37793899; 37812880
